Kinetic measurements of one enzymatic reaction
Pleurotus eryngii: versatile peroxidase (EC 1.11.1.16).
  - forward direction; rate law Michaelis-Menten; pH 3; concentration(H2O2) 0.0001 M, Km(Methoxyhydroquinone) 0.00089 M, kcat 19 s^-1
Pleurotus eryngii: versatile peroxidase (EC 1.11.1.16), vps1 (Q9UVP6). Source: Description of a versatile peroxidase involved in the natural degradation of lignin that has both manganese peroxidase and lignin peroxidase substrate interaction sites (PMID 10187820).
  - forward direction; rate law Michaelis-Menten; pH 3; kcat 4 s^-1, concentration(H2O2) 0.0001 M, Km(Methoxyhydroquinone) 1.7e-05 M
  - forward direction; rate law Michaelis-Menten; pH 3; Km(Methoxyhydroquinone) 0.00253 M, concentration(H2O2) 0.0001 M, kcat 19 s^-1

Reaction: H2O2 + Methoxyhydroquinone <-> 2 H2O + Oxidized donor (SABIO-RK)